A compound

[Properties]
  Formula: C18H29N3O13P2
  Exact mass: 557.1176
  Mol weight: 557.38

[Reactions]
  dTDP-3-N,N-dimethylamino-2,3,6-trideoxy-4-keto-D-glucose <=> this compound (R11046, EC 5.1.3.-)
  this compound <=> dTDP-L-megosamine (R11047)

[Pathways]
  Polyketide sugar unit biosynthesis (map00523)
  Metabolic pathways (map01100)
  Biosynthesis of secondary metabolites (map01110)
  Biosynthesis of nucleotide sugars (map01250)

[Modules]
  dTDP-L-megosamine biosynthesis (M00800)

This compound is dTDP-3-N,N-dimethylamino-4-oxo-2,3,6-trideoxy-L-allose.
KEGG compound C21074
Also called: dTDP-3-N,N-dimethylamino-4-keto-2,3,6-trideoxy-L-allose

[Cross-references]
  PubChem: 295369336
